MNXR157229: Exchange of 1-Linoleoyl-Cholesterol, Cholesterol-Ester (18:2, Delta 9, 12)

Reaction: 1-Linoleoyl-Cholesterol, Cholesterol-Ester (18:2, Delta 9, 12) (MNXM744983) [side 1] = 1-Linoleoyl-Cholesterol, Cholesterol-Ester (18:2, Delta 9, 12) (MNXM744983) [side 2]
Mass and charge balanced. Transport between compartments.

The same reaction in each source database:
- BiGG EX_xolest182_hs_e (Exchange of 1-Linoleoyl-Cholesterol, Cholesterol-Ester (18:2, Delta 9, 12)): 1-Linoleoyl-Cholesterol, Cholesterol-Ester (18:2, Delta 9, 12) [model boundary] = 1-Linoleoyl-Cholesterol, Cholesterol-Ester (18:2, Delta 9, 12) [extracellular]
- BiGG XOLEST182_HSte (Transport of 1-Gamma-Linolenoyl-Cholesterol, Cholesterol-Ester (18:2, Delta 9, 12)): 1-Linoleoyl-Cholesterol, Cholesterol-Ester (18:2, Delta 9, 12) [cytosol] = 1-Linoleoyl-Cholesterol, Cholesterol-Ester (18:2, Delta 9, 12) [extracellular]
- BiGG XOLEST182tl (Intracellular Transport of 1-Linoleoyl-Cholesterol, Cholesterol-Ester (18:2, Delta 9, 12)): 1-Linoleoyl-Cholesterol, Cholesterol-Ester (18:2, Delta 9, 12) [lysosome] = 1-Linoleoyl-Cholesterol, Cholesterol-Ester (18:2, Delta 9, 12) [cytosol]
